GATOR1 complex
Homo sapiens, CORUM

The loss of GATOR1 proteins prevented the inactivation of mTORC1 and dTORC1 normally caused by amino acid deprivation.

Functions: GTPase activator activity; regulation of cellular response to amino acid starvation; negative regulation of TORC1 signaling
Disease: GATOR1 components are present in low single-digit percentages of glioblastomas and ovarian cancers,
Cell line: HEK-293T cells
Purification: coimmunoprecipitation
Reference: PMID 23723238

Subunits (3):
- DEPDC5 (DEP domain containing 5, GATOR1 subcomplex subunit): GATOR1 complex protein DEPDC5
- NPRL2 (NPR2 like, GATOR1 complex subunit): GATOR1 complex protein NPRL2
- NPRL3 (NPR3 like, GATOR1 complex subunit): GATOR1 complex protein NPRL3
